Pathway figure: Cytoplasmic APC and the WNT signaling pathway
Paper: Functions of the APC tumor suppressor protein dependent and independent of canonical WNT signaling: Implications for therapeutic targeting. William Hankey, et al. Cancer Metastasis Rev. ;37(1):159-172. PMC5803335, F3
Automatic matches of the figure's words to Homo sapiens gene names (unchecked): CTNNB1, GSK3B, APC, LGR5

Caption: The critical difference between the active (A) and inactive (B) states of the canonical WNT signaling pathway is the accumulation of the licensing factor β-catenin, especially in the nucleus, where it binds to TCF/LEF family transcription factors to promote changes in gene transcription. The active state of the pathway (A) is characteristic of colorectal cancers and colorectal progenitor cells, as it favors proliferation and survival at the expense of differentiation and sensitivity to apoptosis. The inactive state (B) is characteristic of mature, differentiated cells of the colorectal epithelium that express APC. APC (green) is a required component of the cytoplasmic complex that limits β-catenin availability by promoting its proteolytic degradation.
